Reaction: H+ + NADPH + O2 + Toluate <-> NADP+ + cis-1,2-Dihydroxy-4-methylcyclohexa-3,5-diene-1-carboxylate (SABIO-RK)